Phospholipid metabolism in Clostridium perfringens (strain 13 / Type A)

Class: Lipid metabolism

Member: Putative phosphate acyltransferase, gene plsX (CPE1720), UniProt Q8XJN6, EC 2.3.1.274
  a fatty acyl-[ACP] + phosphate = an acyl phosphate + holo-[ACP] [RHEA:42292]
  Location: Cytoplasm
  Evidence for the pathway: by sequence model
